RHOXF1 (Rhox homeobox family, member 1)
Signalling relations curated in SPIKE. Organism: Homo sapiens.

Interacts with: KAT5 (Y2H) [PMID 16169070]; EEF1G (Y2H) [PMID 16169070]; SETDB1 (Y2H) [PMID 16169070]